MNXR162270: Phospholipase A2 phosphatidylglycerol n C181 periplasm

Reaction: Phosphatidylglycerol (dioctadec-11-enoyl, n-C18:1) + H2O = vaccenic acid + 1-Acyl-sn-glycero-3-phosphoglycerol (n-C18:1)
Mass and charge balanced.
Compounds:
- Phosphatidylglycerol (dioctadec-11-enoyl, n-C18:1) (MNXM731815; biggM:pg181), C42H78O10P, charge -1, SMILES CCCCCCC=CCCCCCCCCCC(=O)OCC(COP(=O)([O-])OCC(O)CO)OC(=O)CCCCCCCCCC=CCCCCCC
- H2O (WATER; mnx:WATER), H2O, charge 0, SMILES [H]O[H]
- vaccenic acid (MNXM739463; chebi:36023), C18H34O2, charge 0, SMILES CCCCCCC=CCCCCCCCCCC(=O)O
- 1-Acyl-sn-glycero-3-phosphoglycerol (n-C18:1) (MNXM739929; biggM:1agpg181), C24H46O9P, charge -1, SMILES CCCCCCCC/C=C/CCCCCCCC(=O)OCC(O)COP(=O)([O-])OCC(O)CO

The same reaction in each source database:
- BiGG PLIPA2G181d11pp (Phospholipase A2 phosphatidylglycerol n C181 periplasm): 1-Acyl-sn-glycero-3-phosphoglycerol (n-C18:1) + H+ + Vaccenic acid = H2O H2O + Phosphatidylglycerol (dioctadec-11-enoyl, n-C18:1)
